Hepcidin regulation: ironing out the details
Hepcidin regulation: ironing out the details. Ivana De Domenico, et al. J Clin Invest. 2007 Jul 2;117(7):1755-1758. PMC1904333, Figure 2

Hepcidin transcription depends upon signaling through BMP receptors (BMP-Rs) and downstream Smads. BMPs can act as autocrine or paracrine hormones. Binding of BMP to cell surface HJV positions BMP to activate BMP receptors. Activation of BMP receptors leads to the generation of phosphorylated RSmads, which dimerize with Smad4. The RSmad/Smad4 heterodimer translocates into the nucleus and activates transcription of the HAMP gene, which encodes hepcidin. Soluble HJV binding to BMP prevents the formation of a cell surface BMP-HJV complex and blocks activation of BMP receptors. Inflammatory cytokines such as IL-6 bind to IL-6 receptors (IL-6Rs), activating Stat3, which also binds to the HAMP promoter. Stat3 activation requires the presence of Smad4, as deletion of the Smad4 gene prevents IL-6 induction of hepcidin. Smad4 is downstream of TFR2 and HFE, which suggests that the signal provided by these proteins also activates the HAMP promoter or that these membrane proteins affect BMP receptor signal transmission. In their study in this issue of the JCI, Babitt and colleagues demonstrate in vivo that soluble HJV binds BMPs produced by the liver, leading to alteration in iron homeostasis ().

Candidate Homo sapiens genes, from OCR of the figure and alias matching: HJV, HFE, TFR2, STAT3, SMAD4, HAMP
